Pathway figure: Proposed mechanisms of severe acute respiratory syndrome coronavirus 2 (SARS-CoV-2) transmission, and coronavirus disease 2019 (COVID-19)-associated thrombosis
Paper: The Emerging Threat of (Micro)Thrombosis in COVID-19 and Its Therapeutic Implications. James D. McFadyen, et al. Circ Res. 2020 Jul 31;127(4):571-587. PMC7386875, Figure 1
Text mining of the figure suggests these Homo sapiens genes: TMPRSS2, FURIN, ACE2, TF, ICAM1

Caption: Proposed mechanisms of severe acute respiratory syndrome coronavirus 2 (SARS-CoV-2) transmission, and coronavirus disease 2019 (COVID-19)-associated thrombosis. SARS-CoV-2 gains entry to host lung epithelial cells by the binding of the transmembrane spike (S) glycoprotein to ACE-2 (angiotensin-converting enzyme 2). The S1 subunit of the S protein binds to ACE-2 and mediates viral attachment. Proteolytic cleavage of the S protein at the S1/2 junction by the proteases, furin, and TMPRSS-2 (transmembrane protease serine 2), facilitates viral entry. SARS-CoV-2 can also directly invade endothelial expressed ACE-2. Infected cells undergo pyroptosis leading to the release of danger-associated molecular patterns (DAMPs) and triggering the release of proinflammatory cytokines and chemokines. The activated endothelium upregulates the expression of VWF (von Willebrand factor) and adhesion molecules including ICAM (intercellular adhesion molecule)-1, αvβ3, P-selectin and E-selectin leading to recruitment of platelets and leukocytes and complement activation. Neutrophils release neutrophil extracellular traps (NETS), causing direct activation of the contact pathway. Complement activation potentiates these mechanisms by increasing endothelial and monocyte tissue factor (TF), further platelet activation and amplifies endothelial inflammation, which increases production of proinflammatory cytokines from the endothelium including IL (interleukin)-1, IL-8, RANTES (regulated on activation, normal T-cell expressed and secreted), IL-6, and MCP (monocyte chemoattractant protein)-1. The hypoxic environment can induce HIFs (hypoxia-inducible factors) which upregulates endothelial TF expression. These mechanisms ultimately lead to the unchecked generation of thrombin, resulting in thrombus formation. The fibrin degradation product, D-dimer, which is a marker of coagulation activation, appears to be a strong prognostic marker associated with high mortality in patients with COVID-19.
